Reaction: H2O + 2-Aminobenzoyl-FPVQQPF-3-nitrotyrosine-D <-> QPF-3-nitrotyrosine-D + 2-Aminobenzoyl-FPVQ (SABIO-RK)

Carica papaya: papain (EC 3.4.22.2), P00784. Source: Substrate specificity of barley cysteine endoproteases EP-A and EP-B (PMID 9576795).
  - H2O + 2-Aminobenzoyl-FPVQQPF-3-nitrotyrosine-D => 2-Aminobenzoyl-FPVQ + QPF-3-nitrotyrosine-D
  values for wildtype, pH 6.5, 25.0 °C: kcat/Km(2-Aminobenzoyl-FPVQQPF-3-nitrotyrosine-D) 3.17e+05 M^-1 s^-1
Hordeum vulgare: Cysteine endopeptidases (EC 3.4.22). Source: Substrate specificity of barley cysteine endoproteases EP-A and EP-B (PMID 9576795).
  - H2O + 2-Aminobenzoyl-FPVQQPF-3-nitrotyrosine-D => QPF-3-nitrotyrosine-D + 2-Aminobenzoyl-FPVQ